Organism: Crotalus durissus terrificus
Assembly: Heterotetramer

Components:
1. Phospholipase A2 crotoxin basic subunit CBd (Fragment), UniProt C0HM14, 1 copy
2. calcium(2+) (CHEBI:29108), 1 copy
3. Phospholipase A2 homolog crotoxin acid subunit CA, UniProt P08878-PRO_0000022854, 1 copy
4. Phospholipase A2 homolog crotoxin acid subunit CA, UniProt P08878-PRO_0000022856, 1 copy
5. Phospholipase A2 homolog crotoxin acid subunit CA, UniProt P08878-PRO_0000022858, 1 copy

EC: 3.1.1.4
Rhea reactions: RHEA:15801
Evidence: biological system reconstruction evidence based on paralogy evidence used in manual assertion (ECO:0005546)
References: PMID 20109480, PMID 21787789, PMID 8513799

Complex: Crotoxin complex, aCA1/2/4-bCA2/3/4-CBd variant
Complex Portal accession: CPX-7365

Class I, beta-neurotoxin, composed of an acidic, non-toxic and non-enzymatic subunit (CA), and a basic, weakly toxic, phospholipase A2 protein (CB). The neurotoxin causes paralysis by both pre- and postsynaptic blocking of acetylcholine signalling. The CA subunit increases the lethal potency of the uncomplexed CB subunit by enabling the toxin to reach the specific protein crotoxin receptor at the neuromuscular junction.

Properties: Class I complex variants, composed of CBb, CBc, CBd with any of the CA isoforms, contain very stable complexes (half-life 10-20 min, Kd = 4.5 nM) of high toxicity and low PLA2 activity. The noncovalent complex is stabilized by numerous hydrophobic contacts, seven intermolecular polar contacts and a chloride binding site. Both the alpha- and beta-chain of CA2 contribute to the buried surface interface with the CB subunit.

Gene Ontology: extracellular region (GO:0005576); phospholipase A2 activity (GO:0004623); toxin activity (GO:0090729)